Verteporfin
Rattus norvegicus, Comparative Toxicogenomics Database, MeSH D000077362

Verteporfin results in decreased expression of protein:
- Yap1 (PMID 35093381)

Interactions in context:
- Verteporfin inhibits the reaction [Melatonin inhibits the reaction [Doxorubicin results in increased expression of ACSL4 protein]] (PMID 35093381)
- Verteporfin inhibits the reaction [Melatonin inhibits the reaction [Doxorubicin results in increased expression of BAX protein]] (PMID 35093381)
- Verteporfin inhibits the reaction [Melatonin inhibits the reaction [Doxorubicin results in decreased expression of BCL2 protein]] (PMID 35093381)
- Verteporfin inhibits the reaction [Melatonin inhibits the reaction [Doxorubicin results in decreased expression of and results in increased cleavage of CASP9 protein]] (PMID 35093381)
- Verteporfin inhibits the reaction [Melatonin inhibits the reaction [Doxorubicin results in increased expression of FUNDC1 protein]] (PMID 35093381)
- Verteporfin inhibits the reaction [Melatonin inhibits the reaction [Doxorubicin results in decreased expression of GPX4 protein]] (PMID 35093381)
- Verteporfin inhibits the reaction [Melatonin inhibits the reaction [Doxorubicin results in increased expression of NPPB protein]] (PMID 35093381)
- Verteporfin inhibits the reaction [Melatonin inhibits the reaction [Doxorubicin results in decreased expression of OPA1 protein]] (PMID 35093381)
- Verteporfin inhibits the reaction [Melatonin inhibits the reaction [Doxorubicin results in increased phosphorylation of YAP1 protein]] (PMID 35093381)

Effects on cell and tissue processes:
- Verteporfin inhibits the reaction [[Doxorubicin affects ATP metabolic process] which results in decreased abundance of Adenosine Triphosphate], in Heart (PMID 35093381)
- Verteporfin inhibits the reaction [Melatonin inhibits the reaction [Doxorubicin results in increased collagen fibril organization]], in Heart (PMID 35093381)
- Verteporfin inhibits the reaction [Melatonin inhibits the reaction [Doxorubicin results in decreased glutathione peroxidase activity]], in Heart (PMID 35093381)
- Verteporfin inhibits the reaction [Melatonin inhibits the reaction [[Doxorubicin affects lipid catabolic process] which results in increased abundance of Malondialdehyde]], in Serum (PMID 35093381)
- Verteporfin inhibits the reaction [Melatonin inhibits the reaction [Doxorubicin results in decreased mitochondrial DNA replication]], in Heart (PMID 35093381)
- Verteporfin inhibits the reaction [Melatonin inhibits the reaction [Doxorubicin results in decreased mitochondrion organization]], in Myocytes, Cardiac, Mitochondria (PMID 35093381)
- Verteporfin inhibits the reaction [Melatonin inhibits the reaction [Doxorubicin affects regulation of cell size]], in Myocytes, Cardiac (PMID 35093381)
